# hsa-miR-664a-5p

Organism: Homo sapiens
Source: DIANA-TarBase

Experimentally supported targets (83):
- LCOR (ligand dependent nuclear receptor corepressor)
- ERAP2 (endoplasmic reticulum aminopeptidase 2)
- VKORC1L1 (vitamin K epoxide reductase complex subunit 1L1)
- LIG4 (DNA ligase 4)
- ZC3H7A (zinc finger CCCH-type containing 7A)
- SAT1 (spermidine/spermine N1-acetyltransferase 1)
- ZNF646 (zinc finger protein 646)
- CHERP (calcium homeostasis endoplasmic reticulum protein)
- GPR107 (G protein-coupled receptor 107)
- KANK1 (KN motif and ankyrin repeat domains 1)
- ZC3H11A (zinc finger CCCH-type containing 11A)
- NUP58 (nucleoporin 58)
- TBC1D20 (TBC1 domain family member 20)
- RASSF5 (Ras association domain family member 5)
- THOP1 (thimet oligopeptidase 1)
- EIF4G2 (eukaryotic translation initiation factor 4 gamma 2)
- KDM3A (lysine demethylase 3A)
- IFT172 (intraflagellar transport 172)
- PSAP (prosaposin)
- SHROOM2 (shroom family member 2)
- ANKRD40 (ankyrin repeat domain 40)
- ATP6V1G1 (ATPase H+ transporting V1 subunit G1)
- MSL2 (MSL complex subunit 2)
- C11orf24 (chromosome 11 open reading frame 24)
- PLEKHG3 (pleckstrin homology and RhoGEF domain containing G3)
- GOLPH3 (golgi phosphoprotein 3)
- RNF111 (ring finger protein 111)
- PPIP5K1 (diphosphoinositol pentakisphosphate kinase 1)
- CLASRP (CLK4 associating serine/arginine rich protein)
- PJA2 (praja ring finger ubiquitin ligase 2)
- USP34 (ubiquitin specific peptidase 34)
- UNC5B (unc-5 netrin receptor B)
- ZNF611 (zinc finger protein 611)
- DRAM1 (DNA damage regulated autophagy modulator 1)
- HNRNPA2B1 (heterogeneous nuclear ribonucleoprotein A2/B1)
- ZFP36 (ZFP36 zinc finger CCCH-type)
- COL15A1 (collagen type XV alpha 1 chain)
- EXOC6B (exocyst complex component 6B)
- APPL1 (adaptor protein, phosphotyrosine interacting with PH domain and leucine zipper 1)
- COPG1 (coat protein complex I subunit gamma 1)
- WDFY3 (WD repeat and FYVE domain containing 3)
- ULK2 (unc-51 like autophagy activating kinase 2)
- GJD2 (gap junction protein delta 2)
- SLC29A2 (solute carrier family 29 member 2)
- IL1A (interleukin 1 alpha)
- PPL (periplakin)
- ZFP36L1 (ZFP36 like 1 zinc finger CCCH-type)
- OAS2 (2'-5'-oligoadenylate synthetase 2)
- SMAP1 (small ArfGAP 1)
- ANKRD37 (ankyrin repeat domain 37)
- CPT2 (carnitine palmitoyltransferase 2)
- MYO1D (myosin ID)
- CHD9 (chromodomain helicase DNA binding protein 9)
- WIPI1 (WD repeat domain, phosphoinositide interacting 1)
- PHF3 (PHD finger protein 3)
- NCOR1 (nuclear receptor corepressor 1)
- ZDHHC18 (zDHHC palmitoyltransferase 18)
- CBFB (core-binding factor subunit beta)
- DDX3X (DEAD-box helicase 3 X-linked)
- LRRC59 (leucine rich repeat containing 59)
- CCDC18 (coiled-coil domain containing 18)
- SERINC3 (serine incorporator 3)
- IQGAP1 (IQ motif containing GTPase activating protein 1)
- UCHL5 (ubiquitin C-terminal hydrolase L5)
- TCTN3 (tectonic family member 3)
- DYNC1H1 (dynein cytoplasmic 1 heavy chain 1)
- ABCC1 (ATP binding cassette subfamily C member 1 (ABCC1 blood group))
- PHETA2 (PH domain containing endocytic trafficking adaptor 2)
- FLCN (folliculin)
- CDH23 (cadherin related 23)
- UBE2E3 (ubiquitin conjugating enzyme E2 E3)
- MPP1 (MAGUK p55 scaffold protein 1)
- MCL1 (MCL1 apoptosis regulator, BCL2 family member)
- HNRNPDL (heterogeneous nuclear ribonucleoprotein D like)
- MBD6 (methyl-CpG binding domain protein 6)
- CCNT2 (cyclin T2)
- SMARCC2 (SWI/SNF related BAF chromatin remodeling complex subunit C2)
- DENND4C (DENN domain containing 4C)
- TP53INP1 (tumor protein p53 inducible nuclear protein 1)
- NFATC2IP (nuclear factor of activated T cells 2 interacting protein)
- HIVEP1 (HIVEP zinc finger 1)
- ALG2 (ALG2 alpha-1,3/1,6-mannosyltransferase)
- KNOP1 (lysine rich nucleolar protein 1)
